Organism: Ralstonia
Source: RegPrecise 3
Regulator type: Transcription factor
Genomes: Ralstonia solanacearum GMI1000 (1 genes); Ralstonia pickettii 12J (2 genes)
Most common sites: TGTGGCTCCAT-(13)-TGTGGGTCTAC-(2)-ATGGTGCCATG, CGTGGCTCCAA-(13)-GATGGGTCTAC-(2)-ATGGTGCCACG, TGTGGCTCTAT-(13)-CATGGCTCTTT-(2)-ATGGGGCCAGA

Regulated gene orthologs, most conserved first:
- pdxO (Pyridoxamine 5'-phosphate oxidase-related, FMN-binding): 2 of 2 genomes (RS00575, Rpic_3402)
- PF00583 (GCN5-related N-acetyltransferase (GNAT) domain): 1 of 2 genomes (Rpic_4033)

Regulog: PdxW - Ralstonia
Biological process: Pyridoxine/pyridoxal homeostasis
Effector: Pyridoxal-5-phosphate
Regulator family: GntR/MocR
